Automatic matches of the figure's words to Mus musculus gene names (unchecked): Lats1, Lats2, Nf2, Amot, Hm, Lat

Caption: Model depicting the refined Hippo pathway and step-wise LATS activation. (A) Signalling scheme of the Hippo pathway. PKA serves a common function in both non-canonical and canonical Hippo pathways. See the text for further details. (B) LATS1/2 is activated in two steps. The first step involves Mob1 binding and phosphorylation of the AL and HM. These events are sufficient for YAP Ser127 phosphorylation, which is a good LATS substrate. The second step involves further activation by PKA (or others kinases). Only this fully activated LATS can effectively phosphorylate poor substrates, including YAP Ser38.
Paper: cAMP/PKA signalling reinforces the LATS–YAP pathway to fully suppress YAP in response to actin cytoskeletal changes. Minchul Kim, et al. EMBO J. 2013 May 29;32(11):1543-1555. PMC3671250, F7
Pathway figure: Model depicting the refined Hippo pathway and step-wise LATS activation
